# ispU (Ditrans,polycis-undecaprenyl-diphosphate synthase ((2E,6E)-farnesyl-diphosphate specific), P60472), Escherichia coli K-12

Lipid metabolism enzyme curated in SwissLipids (SLP:000001809). Curated reactions: 1.

- 8 isopentenyl diphosphate + 1 (2E,6E)-farnesyl diphosphate => 1 di-trans,octa-cis-undecaprenyl diphosphate + 8 diphosphate [RHEA:27552]